Alanine biosynthesis (SEED subsystem)

Functional roles, each with the reactions it catalyses.

Branched-chain amino acid aminotransferase (EC 2.6.1.42)
  rxn00806: 2-Oxoglutarate + L-Leucine <=> L-Glutamate + 4MOP
  rxn00903: 2-Oxoglutarate + L-Valine <=> L-Glutamate + 3-Methyl-2-oxobutanoate
  rxn01575: 2-Oxoglutarate + L-Isoleucine <=> L-Glutamate + 3MOP
Glutamate-pyruvate aminotransferase (EC 2.6.1.2)
  rxn00191: 2-Oxoglutarate + L-Alanine <=> Pyruvate + L-Glutamate
Valine--pyruvate aminotransferase (EC 2.6.1.66)
  rxn00904: Pyruvate + L-Valine <=> L-Alanine + 3-Methyl-2-oxobutanoate
Alanine racemase (EC 5.1.1.1)
  rxn00283: L-Alanine <=> D-Alanine
Alanine racemase, biosynthetic (EC 5.1.1.1)
  rxn00283: L-Alanine <=> D-Alanine
Alanine racemase, catabolic (EC 5.1.1.1)
  rxn00283: L-Alanine <=> D-Alanine
Cysteine desulfurase, mitochondrial precursor (EC 2.8.1.7)
  rxn07292: L-Cysteine + C15811 <=> L-Alanine + C15812
Cysteine desulfurase (EC 2.8.1.7)
  rxn09310: ATP + L-Tyrosine + L-Cysteine + 1-deoxy-D-xylulose5-phosphate => H2O + CO2 + PPi + AMP + L-Alanine + H+ + 4-Methyl-5--2-phosphoethyl-thiazole + 4-Hydroxy-benzylalcohol

Class: Amino Acids and Derivatives > Alanine, serine, and glycine